Organism: Homo sapiens

Regulation collected from pathway and interaction resources:
1. ATR (Serine/threonine-protein kinase ATR) acts on [this gene product] [SPIKE; PMID 18077418]
2. Signalling regulators without a cited paper, each acts on [this gene product]: AURKB [HPRD, PhosphoSite, iPTMnet]
3. AR (Androgen receptor) regulates transcription of [this gene product] [HTRIdb; PMID 20610535]
4. Phosphorylation at Ser255 by AURKB [HPRD, PhosphoSite]
5. Binding partners, no direction known: DLST [HPRD, SPIKE; PMID 16169070, 17145710]

Intercellular roles and location: intracellular

Target: CCDC86
Identifier: Q9H6F5
Protein name: Coiled-coil domain-containing protein 86